Relations of Homo sapiens CD46P1 in Comparative Toxicogenomics Database, through Pathway Commons

CD46P1 is affected by bisphenol A [PMID 36232920].